KEGG pathway analysis of the validated miRNAs
Circulating microRNA signature for the diagnosis of very high-risk prostate cancer. Ali H. Alhasan, et al. Proc Natl Acad Sci U S A. 2016 Sep 20;113(38):10655-10660. PMC5035901, F4

KEGG pathway analysis of the validated miRNAs. Target genes and biological pathways for up-regulated miRNAs (red oval) and down-regulated miRNAs (green oval) were identified using microT-CDS and TarBase to classify the GO category and KEGG pathway enrichment with a corrected P value threshold of <0.05. The yellow squares represent target genes potentially altered by the expression of the validated miRNAs, and blue squares represent genes that are not directly targeted by the validated miRNAs.

Possible Homo sapiens genes, matched automatically to the figure's text: CTNNB1, RB1, E2F1, TGFA, LEF1, CCND1, GSK3B, CREB5, PTEN, MDM2, TP53, PDGFA, IGF1R, PI3, NFKB1, BCL2, GRB2, CDKN1A, SOS1, CASP9, MAPK1
